TSC
Type: complex
Organism: Homo sapiens
Identifier: SIGNOR-C101
Members: TSC2, TSC1

Targets:
1. TSC (complex) down-regulates the activity of MTOR (indirect). PMID 12271141
2. TSC (complex) down-regulates the activity of mTORC1 (complex) (indirect). PMID 12271141
3. TSC (complex) down-regulates the activity of RHEB as a GTPase-activating protein. PMID 15340059